Pathway figure: HIF-1 signaling pathway with differentially expressed proteins (DEPs)
Paper: Proteomic Analysis of Biomarkers Predicting Treatment Response in Patients with Head and Neck Cancers. Emeshaw Damtew Zebene, et al. Int J Mol Sci. 2024 Dec;25(23). PMC11641594, F6
Possible Homo sapiens genes, matched automatically to the figure's text: TLR4, IFNR, STAT3, VHL, CUL2, EPO, TFRC, TF, MTOR, EDN1, PDK1, PFKL, ALDOA, GAPDH, LDHA

Caption: HIF-1 signaling pathway with differentially expressed proteins (DEPs). The down-regulated DEPs are highlighted in a green color
